Protein acetylase/ deacetylase/ based on similarity

Organism: Bacillus subtilis 168
Source: SubtiWiki functional category

Parent categories: Information processing > Protein synthesis, modification and degradation > Protein modification

Genes and their functions:
- yjcK (BSU_11890): unknown
   EC: 2.3.1.128
   reaction: acetyl-CoA + N-terminal L-alanyl-[ribosomal protein uS5] => CoA + H+ + N-terminal Nα-acetyl-L-alanyl-[ribosomal protein uS5] (according to UniProt)
   localization: cytoplasm (Homogeneous) [PMID 16479537]
- ynaD (BSU_17520): unknown
